Regulator: UBE2D3
Type: protein
Organism: Homo sapiens
Identifier: P61077
Protein name: Ubiquitin-conjugating enzyme E2 D3

Targets:
UBE2D3 up-regulates the activity of MPG by binding. PMID 25207814
UBE2D3 up-regulates the activity of ZSWIM2 by binding. PMID 16522193
UBE2D3 up-regulates the activity of UBR5 by ubiquitination. PMID 11714696